A drug

Properties:
- Component: (Ampicillin hydrate | Ampicillin sodium), Cloxacillin sodium

Efficacy:
- Antibacterial

The drug described above: Ampicillin and cloxacillin
KEGG drug D02502
Also called: Viccillin S (TN)

Classification:
- Anatomical Therapeutic Chemical (ATC) classification > J ANTIINFECTIVES FOR SYSTEMIC USE > J01 ANTIBACTERIALS FOR SYSTEMIC USE > J01C BETA-LACTAM ANTIBACTERIALS, PENICILLINS > J01CA Penicillins with extended spectrum > J01CA51 Ampicillin, combinations
- Anatomical Therapeutic Chemical (ATC) classification > J ANTIINFECTIVES FOR SYSTEMIC USE > J01 ANTIBACTERIALS FOR SYSTEMIC USE > J01C BETA-LACTAM ANTIBACTERIALS, PENICILLINS > J01CR Combinations of penicillins, incl. beta-lactamase inhibitors > J01CR50 Combinations of penicillins
- Anatomical Therapeutic Chemical (ATC) classification > J ANTIINFECTIVES FOR SYSTEMIC USE > J01 ANTIBACTERIALS FOR SYSTEMIC USE > J01R COMBINATIONS OF ANTIBACTERIALS > J01RA Combinations of antibacterials > J01RA01 Penicillins, combinations with other antibacterials
- Therapeutic category of drugs in Japan > 6  Agents against pathologic organisms and parasites > 61  Antibiotics > 619  Miscellaneous > 6191  Penicillins combinations
- Antimicrobials > Antibacterials > Cell wall biosynthesis inhibitor, beta-lactam > Extended spectrum penicillin
- Antimicrobials abbreviations > Antibacterials > Cell wall biosynthesis inhibitor, beta-lactam > Extended spectrum penicillin

Comment:
- Therapeutic category: 6191
- ATC code: J01CA51 J01CR50 J01RA01
- Product: D02502<JP>

Cross-references:
- PubChem: 17396676
